Organism: Oryza sativa
Source: GreenCells
Tissue: tissue not stated

Published markers (23):
- LOC_Os01g46350: -; PCMDB
- LOC_Os01g61330: -; PCMDB
- LOC_Os01g68580: -; PCMDB
- LOC_Os01g68589: -; PCMDB
- LOC_Os02g11040: -; PCMDB
- LOC_Os02g58720: -; PCMDB
- LOC_Os03g04310: -; PCMDB
- LOC_Os03g08790: -; PCMDB
- LOC_Os04g46810: -; PCMDB
- LOC_Os04g46820: -; PCMDB
- LOC_Os04g59260: -; PCMDB
- LOC_Os05g01730: -; PCMDB
- LOC_Os07g01180: -; PCMDB
- LOC_Os07g37010: -; PCMDB
- LOC_Os07g38550: -; PCMDB
- LOC_Os09g12970: -; PCMDB
- LOC_Os09g25570: -; PCMDB
- LOC_Os09g37180: -; PCMDB
- LOC_Os10g40510: -; PCMDB
- LOC_Os11g02350: -; PCMDB
- LOC_Os12g02300: -; PCMDB
- Os04g0693300: -; PCMDB
- Os08g0376550: -; PCMDB

Cell type: Root cortex, tissue not stated
